ModelSEED biochemistry: EC 2.1.1 (part 8 of 8)

920 reactions.

apigenin 4'-O-methyltransferase (rxn41286): S-Adenosyl-L-methionine + Naringenin <=> S-Adenosyl-homocysteine + H+ + Isosakuranetin. EC 2.1.1.231; MetaCyc RXN-7777
S-adenosyl-L-methionine:(2S)-5,7,4'-trihydroxyflavanone 7-O-methyltransferase (rxn16633): S-Adenosyl-L-methionine + Naringenin <=> S-Adenosyl-homocysteine + H+ + Sakuranetin. EC 2.1.1.232; KEGG R09791; MetaCyc RXN-7773; Rhea 31539, 31540, 31541, 31542; also called NOMT; naringenin 7-O-methyltransferase
leucine carboxy methyltransferase-1 (rxn22773): S-Adenosyl-L-methionine + Phosphatase-2A-leucine <=> S-Adenosyl-homocysteine + Phosphatase-2A-leucine-methyl-ester. EC 2.1.1.233; MetaCyc RXN-12317; also called LCMT1; S-adenosyl-L-methionine:[phosphatase 2A protein]-leucine O-methyltransferase; [phosphatase 2A protein]-leucine-carboxy methyltransferase
S-adenosyl-L-methionine:dTDP-3-amino-3,4,6-trideoxy-alpha-D-glucopyranose 3-N,N-dimethyltransferase (rxn03814): 2 S-Adenosyl-L-methionine + dTDP-3-amino-3,4,6-trideoxy-alpha-D-glucose <=> 2 S-Adenosyl-homocysteine + 2 H+ + dTDP-alpha-D-desosamine. EC 2.1.1.234; KEGG R06427; Rhea 31759, 31760, 31761, 31762
S-adenosyl-L-methionine:dTDP-3-amino-3,4,6-trideoxy-alpha-D-glucopyranose 3-N,N-dimethyltransferase (rxn23167): 2 S-Adenosyl-L-methionine + dTDP-3-amino-3,4,6-trideoxy-alpha-D-glucopyranose <=> 2 S-Adenosyl-homocysteine + 2 H+ + dTDP-alpha-D-desosamine. EC 2.1.1.234; MetaCyc RXN-12767; also called DesVI; dTDP-3-amino-3,4,6-trideoxy-alpha-D-glucopyranose N,N-dimethyltransferase
S-adenosyl-L-methionine:dTDP-3-amino-3,6-dideoxy-alpha-D-glucopyranose 3-N,N-dimethyltransferase (rxn04301): 2 S-Adenosyl-L-methionine + dTDP-3-amino-3,6-dideoxy-D-glucose <=> 2 S-Adenosyl-homocysteine + 2 H+ + dTDP-D-mycaminose. EC 2.1.1.235; KEGG R06439; Rhea 31671, 31672, 31673, 31674
TylM1 (rxn23170): 2 S-Adenosyl-L-methionine + dTDP-3-amino-3,6-dideoxy-alpha-D-glucopyranose <=> 2 S-Adenosyl-homocysteine + 2 H+ + dTDP-D-mycaminose. EC 2.1.1.235; MetaCyc RXN-12772; also called S-adenosyl-L-methionine:dTDP-3-amino-3,6-dideoxy-alpha-D-glucopyranose 3-N,N-dimethyltransferase; dTDP-3-amino-3,6-dideoxy-alpha-D-glucopyranose N,N-dimethyltransferase
S-adenosyl-L-methionine:dTDP-3-amino-3,6-dideoxy-alpha-D-galactopyranose 3-N,N-dimethyltransferase (rxn16662): 2 S-Adenosyl-L-methionine + dTDP-3-amino-3,6-dideoxy-alpha-D-galactopyranose <=> 2 S-Adenosyl-homocysteine + 2 H+ + dTDP-3-dimethylamino-3,6-dideoxy-alpha-D-galactopyranose. EC 2.1.1.236; KEGG R09821; MetaCyc RXN-12773; Rhea 31615, 31616, 31617, 31618; also called RavNMT; dTDP-3-amino-3,6-dideoxy-alpha-D-galactopyranose N,N-dimethyltransferase
S-adenosyl-L-methionine:mycinamicin III 3''-O-methyltransferase (rxn16664): S-Adenosyl-L-methionine + Mycinamicin III <=> S-Adenosyl-homocysteine + H+ + Mycinamicin IV. EC 2.1.1.237; KEGG R09823; MetaCyc RXN-12800; Rhea 31639, 31640, 31641, 31642; also called MycF; mycinamicin III 3''-O-methyltransferase
S-adenosyl-L-methionine:mycinamicin VI 2''-O-methyltransferase (rxn16663): S-Adenosyl-L-methionine + Mycinamicin VI <=> S-Adenosyl-homocysteine + H+ + Mycinamicin III. EC 2.1.1.238; KEGG R09822; MetaCyc RXN-12801; Rhea 31643, 31644, 31645, 31646; also called MycE; mycinamicin VI 2''-O-methyltransferase
S-adenosyl-L-methionine:L-olivosyl-oleandolide B 3-O-methyltransferase (rxn04317): S-Adenosyl-L-methionine + L-Olivosyl-oleandolide <=> S-Adenosyl-homocysteine + H+ + L-Oleandrosyl-oleandolide. EC 2.1.1.239; KEGG R06456; MetaCyc RXN-12802; Rhea 31623, 31624, 31625, 31626; also called L-olivosyl-oleandolide 3-O-methyltransferase; OleY
S-adenosyl-L-methionine:trans-resveratrol 3-O-methyltransferase (rxn16710): S-Adenosyl-L-methionine + Resveratrol <=> S-Adenosyl-homocysteine + H+ + 3-Methoxy-4',5-dihydroxy-trans-stilbene. EC 2.1.1.240; KEGG R09870; MetaCyc RXN-11895; Rhea 32111, 32112, 32113, 32114; also called resveratrol O-methyltransferase
S-adenosyl-L-methionine:3-Methoxy-4',5-dihydroxy-trans-stilbene 5-O-methyltransferase (rxn16711): S-Adenosyl-L-methionine + 3-Methoxy-4',5-dihydroxy-trans-stilbene <=> S-Adenosyl-homocysteine + H+ + Pterostilbene. EC 2.1.1.240; KEGG R09871; MetaCyc RXN-11896; Rhea 32107, 32108, 32109, 32110; also called 3-methoxy-4',5-dihydroxy-trans-stilbene methyltransferase
S-adenosyl-L-methionine:trans-resveratrol 3,5-O-dimethyltransferase (rxn16712): 2 S-Adenosyl-L-methionine + Resveratrol <=> 2 S-Adenosyl-homocysteine + 2 H+ + Pterostilbene. EC 2.1.1.240; KEGG R09872; MetaCyc RXN-12805; Rhea 32103, 32104, 32105, 32106; also called resveratrol di-O-methyltransferase
S-adenosyl-L-methionine:TRIBOA-glucoside 7-O-methyltransferase (rxn14217): S-Adenosyl-L-methionine + TRIBOA-glucoside <=> S-Adenosyl-homocysteine + H+ + DIMBOA glucoside. EC 2.1.1.241; KEGG R08973
S-adenosyl-L-methionine:TRIBOA-glucoside 7-O-methyltransferase (rxn15883): S-Adenosyl-L-methionine + TRIBOA-glucoside <=> S-Adenosyl-homocysteine + H+ + (2R)-2-beta-D-Glucopyranosyloxy-4-hydroxy-7-methoxy-(2H)-1,4-benzoxazin-3(4H)-one. EC 2.1.1.241; KEGG R08973
2,4,7-trihydroxy-1,4-benzoxazin-3-one-glucoside 7-O-methyltransferase (rxn24195): S-Adenosyl-L-methionine + (2R)-4,7-dihydroxy-3-oxo-3,4-dihydro-2H-1,4-benzoxazin-2-yl beta-D-glucopyranoside <=> S-Adenosyl-homocysteine + H+ + (2R)-4-hydroxy-7-methoxy-3-oxo-3,4-dihydro-2H-1,4-benzoxazin-2-yl beta-D-glucopyranoside. EC 2.1.1.241; MetaCyc RXN-6687
16S rRNA (guanine1516-N2)-methyltransferase (rxn26455): S-Adenosyl-L-methionine + 16S-rRNA-guanine1516 <=> S-Adenosyl-homocysteine + H+ + 16S-rRNA-N2methylguanine1516. EC 2.1.1.242; MetaCyc RXN0-6731
S-adenosyl-L-methionine:5-carbamimidamido-2-oxopentanoate 3-methyltransferase (rxn16779): S-Adenosyl-L-methionine + 2-Oxo-5-guanidinopentanoate <=> S-Adenosyl-homocysteine + H+ + 5-Guanidino-3-methyl-2-oxopentanoate. EC 2.1.1.243; KEGG R09939; MetaCyc RXN-11456; Rhea 32663, 32664, 32665, 32666; also called 2-ketoarginine:SAM methyltransferase
RXN-13225.c (rxn23481): 3 S-Adenosyl-L-methionine + N-terminal-XPK <=> 3 S-Adenosyl-homocysteine + 3 H+ + NNN-trimethyl-terminal-XPK. EC 2.1.1.244; MetaCyc RXN-13225
RXN-13226.c (rxn23482): 2 S-Adenosyl-L-methionine + N-terminal-PPK <=> 2 S-Adenosyl-homocysteine + 2 H+ + NN-dimethyl-terminal-PPK. EC 2.1.1.244; MetaCyc RXN-13226
5-methyltetrahydrosarcinapterin:corrinoid/iron-sulfur protein Co-methyltransferase (rxn23239): tetrahydrosarcinapterin + Methylated-corrinoid-Fe-S-Proteins <=> 5-Methyl-H4SPT + Corrinoid-Fe-S-proteins. EC 2.1.1.245; MetaCyc RXN-12908; not balanced as written (CPDFORMERROR)
unnamed reaction (rxn41845): tetrahydrosarcinapterin + Methylated-corrinoid-Fe-S-Proteins <=> H+ + 5-Methyl-H4SPT + MTAC. EC 2.1.1.245; MetaCyc RXN-12908; not balanced as written (MI:C:-13/H:-15/N:-2/O:-7/P:-1)
[methyl-Co(III) methanol-specific corrinoid protein]:coenzyme M methyltransferase (rxn24607): CoM + METHYL-MTAC <=> H+ + Methyl CoM + MTAC. EC 2.1.1.246; MetaCyc RXN-8096; not balanced as written (CI:2)
unnamed reaction (rxn41099): CoM + METHYL-MTAC <=> H+ + MTAC. EC 2.1.1.246; MetaCyc RXN-8096; not balanced as written (MI:C:-3/H:-7/O:-3/S:-2|CI:3)
[methyl-Co(III) methylamine-specific corrinoid protein]:coenzyme M methyltransferase (rxn24609): CoM + Methylated-MtmC-Proteins <=> H+ + Methyl CoM + MtmC-Proteins. EC 2.1.1.247; MetaCyc RXN-8099; not balanced as written (MI:-:1)
RXN-8101.c (rxn24611): CoM + Methylated-MtbC-Proteins <=> H+ + Methyl CoM + MtbC-Proteins. EC 2.1.1.247; MetaCyc RXN-8101; not balanced as written (MI:-:1)
RXN-8103.c (rxn24613): CoM + Methylated-MttC-Proteins <=> H+ + Methyl CoM + MttC-Proteins. EC 2.1.1.247; MetaCyc RXN-8103; not balanced as written (MI:-:1)
unnamed reaction (rxn43895): CoM + Methylated-MtbC-Proteins <=> H+ + MtbC-Proteins. EC 2.1.1.247; MetaCyc RXN-8101; not balanced as written (MI:-:1/C:-3/H:-7/O:-3/S:-2|CI:1)
monomethylamine:5-hydroxybenzimidazolylcobamide Co-methyltransferase (rxn16844): Methanamine + CoM <=> NH3 + Methyl CoM. EC 2.1.1.248; KEGG R09998; also called methylamine:coenzyme M methyltransferase
methylamine-corrinoid protein Co-methyltransferase (rxn24608): H+ + Methanamine + MtmC-Proteins <=> NH3 + Methylated-MtmC-Proteins. EC 2.1.1.248; MetaCyc RXN-8098; not balanced as written (MI:-:-1)
unnamed reaction (rxn44637): H+ + Methanamine + MtmC-Proteins <=> NH3. EC 2.1.1.248; MetaCyc RXN-8098; not balanced as written (MI:-:-1/C:-55/Co:-1/H:-83/N:-14/O:-9/R:-2)
dimethylamine:5-hydroxybenzimidazolylcobamide Co-methyltransferase (rxn16845): (CH3)2NH + CoM <=> Methanamine + Methyl CoM. EC 2.1.1.249; KEGG R09999; also called dimethylamine:coenzyme M methyltransferase
dimethylamine-corrinoid protein Co-methyltransferase (rxn24610): H+ + (CH3)2NH + MtbC-Proteins <=> Methanamine + Methylated-MtbC-Proteins. EC 2.1.1.249; MetaCyc RXN-8100; not balanced as written (MI:-:-1)
unnamed reaction (rxn43513): H+ + (CH3)2NH + MtbC-Proteins <=> Methanamine. EC 2.1.1.249; MetaCyc RXN-8100; not balanced as written (MI:-:-1/C:-55/Co:-1/H:-83/N:-14/O:-9/R:-2)
trimethylamine-corrinoid protein Co-methyltransferase (rxn24612): H+ + (CH3)3N + MttC-Proteins <=> (CH3)2NH + Methylated-MttC-Proteins. EC 2.1.1.250; MetaCyc RXN-8102; not balanced as written (MI:-:-1)
unnamed reaction (rxn45673): H+ + (CH3)3N + MttC-Proteins <=> (CH3)2NH. EC 2.1.1.250; MetaCyc RXN-8102; not balanced as written (MI:-:-1/C:-55/Co:-1/H:-83/N:-14/O:-9/R:-2)
methylated-thiol:coenzyme M methyltransferase (rxn16843): MTTL + CoM <=> H+ + H2S + Methyl CoM. EC 2.1.1.251; KEGG R09997; MetaCyc RXN-13229; Rhea 32667, 32668, 32669, 32670; also called methanethiol:coenzyme M methyltransferase; methylated-thiol-coenzyme M methyltransferase
RXN-8125.c (rxn24637): H+ + Methyl sulfide + MtsB-Proteins <=> MTTL + Methylated-MtsB-Proteins. EC 2.1.1.251; MetaCyc RXN-8125; not balanced as written (MI:-:-1)
RXN-8126.c (rxn24638): CoM + Methylated-MtsB-Proteins <=> H+ + Methyl CoM + MtsB-Proteins. EC 2.1.1.251; MetaCyc RXN-8126; not balanced as written (MI:-:1)
RXN-8128.c (rxn24639): MTTL + MtsB-Proteins <=> H2S + Methylated-MtsB-Proteins. EC 2.1.1.251; MetaCyc RXN-8128; not balanced as written (MI:-:-1)
RXN-8130.c (rxn24640): H+ + 3-Methylthiopropionate + MtsB-Proteins <=> 3-mercaptopropanoic acid + Methylated-MtsB-Proteins. EC 2.1.1.251; MetaCyc RXN-8130; not balanced as written (MI:-:-1)
unnamed reaction (rxn40598): CoM + Methylated-MtsB-Proteins <=> H+ + MtsB-Proteins. EC 2.1.1.251; MetaCyc RXN-8126; not balanced as written (MI:-:1/C:-3/H:-7/O:-3/S:-2|CI:1)
tetramethylammonium-corrinoid protein Co-methyltransferase (rxn24641): H+ + artilacer + MtqC-Proteins <=> (CH3)3N + Methylated-MtqC-Proteins. EC 2.1.1.252; MetaCyc RXN-8132; not balanced as written (MI:-:-1)
unnamed reaction (rxn44844): H+ + artilacer + MtqC-Proteins <=> (CH3)3N. EC 2.1.1.252; MetaCyc RXN-8132; not balanced as written (MI:-:-1/C:-55/Co:-1/H:-83/N:-14/O:-9/R:-2)
[methyl-(Co(III) tetramethylammonium-specific corrinoid protein]:coenzyme M methyltransferase (rxn24642): CoM + Methylated-MtqC-Proteins <=> H+ + Methyl CoM + MtqC-Proteins. EC 2.1.1.253; MetaCyc RXN-8133; not balanced as written (MI:-:1)
unnamed reaction (rxn45638): CoM + Methylated-MtqC-Proteins <=> H+ + MtqC-Proteins. EC 2.1.1.253; MetaCyc RXN-8133; not balanced as written (MI:-:1/C:-3/H:-7/O:-3/S:-2|CI:1)
S-adenosyl-L-methionine:erythromycin-C 3''-O-methyltransferase (rxn03809): S-Adenosyl-homocysteine + H+ + Abomacetin <=> S-Adenosyl-L-methionine + Erythromycin C. EC 2.1.1.254; KEGG R05520; MetaCyc RXN-12923; Rhea 32647, 32648, 32649, 32650; also called EryG; erythromycin C 3''-O-methyltransferase
S-adenosyl-L-methionine:erythromycin-D 3''-O-methyltransferase (rxn03821): S-Adenosyl-homocysteine + H+ + Erythromycin B <=> S-Adenosyl-L-methionine + Erythromycin D. EC 2.1.1.254; KEGG R05532; MetaCyc RXN-12924; Rhea 32651, 32652, 32653, 32654; also called erythromycin 3''-O-methyltransferase
S-adenosyl-L-methionine:geranyl-diphosphate 2-C-methyltransferase (rxn16780): S-Adenosyl-L-methionine + Geranyldiphosphate => S-Adenosyl-homocysteine + H+ + (E)-2-Methylgeranyl diphosphate. EC 2.1.1.255; KEGG R09940; MetaCyc RXN-12975; Rhea 32519, 32520, 32521, 32522; also called geranyl diphosphate 2-C<.i>-methyltransferase
unnamed reaction (rxn42894): Methylated-corrinoid-Fe-S-Proteins + THF-GLU-N <=> H+ + MTAC. EC 2.1.1.258; MetaCyc METHCOCLTH-RXN; not balanced as written (MI:C:-33/H:-38/N:-9/O:-12/P:-1/R:-1|CI:1)
RXN-11386.c (rxn21759): S-Adenosyl-L-methionine + 4-(3-Methylbut-2-enyl)-L-tryptophan <=> S-Adenosyl-homocysteine + H+ + 4-DMA L-abrine. EC 2.1.1.261; KEGG R10166; MetaCyc RXN-11386; Rhea 34435, 34436, 34437, 34438; also called S-adenosyl-L-methionine:4-(3-methylbut-2-enyl)-L-tryptophan N-methyltransferase
S-adenosyl-L-methionine:squalene C-methyltransferase (rxn40055): S-Adenosyl-L-methionine + Supraene <=> S-Adenosyl-homocysteine + H+ + 3-Methyl-1,2-didehydro-2,3-dihydrosqualene. EC 2.1.1.262; KEGG R10167; Rhea 34647, 34648, 34649, 34650
unnamed reaction (rxn42957): 2 S-Adenosyl-L-methionine + Supraene => 2 S-Adenosyl-homocysteine + 2 H+ + dimethylsqualene. EC 2.1.1.262; MetaCyc RXN-13752
unnamed reaction (rxn40072): S-Adenosyl-homocysteine + H+ + showacene => S-Adenosyl-L-methionine + C30 Botryococcene. EC 2.1.1.263; KEGG R10195
unnamed reaction (rxn42390): 2 S-Adenosyl-L-methionine + C30 botryococcene => 2 S-Adenosyl-homocysteine + 2 H+ + dimethylbotryococcene. EC 2.1.1.263; MetaCyc RXN-13754
RXN0-6576.c (rxn26439): S-Adenosyl-L-methionine + TeO2 <=> S-Adenosyl-homocysteine + methylated tellurite. EC 2.1.1.265; MetaCyc RXN0-6576; Rhea 34539, 34540, 34541, 34542
unnamed reaction (rxn42603): S-Adenosyl-L-methionine + 16S-rRNA-adenine1408 <=> S-Adenosyl-homocysteine + H+ + 23S-rRNA-N6-methyladenine1618. EC 2.1.1.266, 2.1.1.346, 2.1.1.348; MetaCyc RXN-18779, RXN-19346, RXN0-6998
unnamed reaction (rxn40658): S-Adenosyl-L-methionine + 5prime-hydroxy-3priime-methoxyflavonoids <=> S-Adenosyl-homocysteine + 35-di-O-methylflavonoids. EC 2.1.1.267; MetaCyc RXN-13956; not balanced as written (CPDFORMERROR)
unnamed reaction (rxn45093): S-Adenosyl-L-methionine + 16S-rRNA-cytidine1402 <=> S-Adenosyl-homocysteine + N3-Methylcytosine-32-tRNA-Sers. EC 2.1.1.268; MetaCyc RXN-13999
unnamed reaction (rxn47120): H+ + 3-Methylthiopropionate + 5-METHYL-THF-GLU-N <=> DMSP + THF-GLU-N. EC 2.1.1.269; MetaCyc RXN-9736
RXN-4002.c (rxn23885): S-Adenosyl-L-methionine + (+)-6a-Hydroxymaackiain <=> S-Adenosyl-homocysteine + H+ + Pisatin. EC 2.1.1.270; KEGG R07750; MetaCyc RXN-4002; Rhea 35471, 35472, 35473, 35474; also called S-adenosyl-L-methionine:(+)-6a-hydroxymaackiain 3-O-methyltransferase
cobalt-precorrin-4 methyltransferase (rxn39512): S-Adenosyl-L-methionine + H+ + Cobalt-precorrin 4 <=> S-Adenosyl-homocysteine + Cobalt-precorrin 5A. EC 2.1.1.271; KEGG R05810; MetaCyc RXN-8762; Rhea 26277, 26278, 26279, 26280
unnamed reaction (rxn44694): S-Adenosyl-L-methionine + Cobalt-factor III + Donor-H2 <=> S-Adenosyl-homocysteine + Cobalt-precorrin 4 + Acceptor. EC 2.1.1.272; MetaCyc RXN-14314; not balanced as written (CPDFORMERROR)
RXN-6722.c (rxn24198): S-Adenosyl-homocysteine + methylbenzoate => S-Adenosyl-L-methionine + Benzoate. EC 2.1.1.273; KEGG R10447; MetaCyc RXN-6722; Rhea 36099, 36100, 36101, 36102; also called S-adenosyl-L-methionine:benzoate O-methyltransferase
RXN-6723.c (rxn24199): S-Adenosyl-L-methionine + SALC <=> S-Adenosyl-homocysteine + Methyl salicylate. EC 2.1.1.274; KEGG R10448; MetaCyc RXN-6723; Rhea 36095, 36096, 36097, 36098; also called S-adenosyl-L-methionine:salicylate 1-O-methyltransferase
S-adenosyl-L-methionine:gibberellin A9 O-methyltransferase (rxn40244): S-Adenosyl-L-methionine + Gibberellin A9 <=> S-Adenosyl-homocysteine + Methyl gibberellin A9. EC 2.1.1.275; KEGG R10449
S-adenosyl-L-methionine:gibberellin A4 O-methyltransferase (rxn40245): S-Adenosyl-L-methionine + Gibberellin A4 <=> S-Adenosyl-homocysteine + Methyl gibberellin A4. EC 2.1.1.276; KEGG R10450
S-adenosyl-L-methionine:anthranilate O-methyltransferase (rxn40246): S-Adenosyl-homocysteine + O-Methyl anthranilate => S-Adenosyl-L-methionine + Anthranilate. EC 2.1.1.277; KEGG R10451; MetaCyc RXN-14453; Rhea 36103, 36104, 36105, 36106
S-adenosyl-L-methionine:2-oxo-3-phenylpropanoate C3-methyltransferase (rxn40229): S-Adenosyl-L-methionine + Phenylpyruvate => S-Adenosyl-homocysteine + H+ + (3S)-2-Oxo-3-phenylbutanoate. EC 2.1.1.281; KEGG R10431; MetaCyc RXN-14468; Rhea 36623, 36624, 36625, 36626
S-adenosyl-L-methionine:tRNAPhe [7-[(3S)-(3-amino-3-carboxypropyl)-4-demethyl]wyosine-N4]-methyltransferase (rxn40282): S-Adenosyl-L-methionine + 7-[(3S)-3-Amino-3-carboxypropyl]-4-demethylwyosine in tRNA(Phe) <=> S-Adenosyl-homocysteine + 7-[(3S)-(3-Amino-3-carboxypropyl)]wyosine in tRNA(Phe). EC 2.1.1.282; KEGG R10498
unnamed reaction (rxn46873): S-Adenosyl-L-methionine + yW-86 <=> S-Adenosyl-homocysteine + H+ + yW-72. EC 2.1.1.282; MetaCyc RXN-14519
S-adenosyl-L-methionine:emodin 8-O-methyltransferase (rxn40265): S-Adenosyl-L-methionine + Emodin <=> S-Adenosyl-homocysteine + H+ + Questin. EC 2.1.1.283; KEGG R10472; MetaCyc RXN-13550; Rhea 36643, 36644, 36645, 36646
S-adenosyl-L-methionine:8-demethylnovobiocic acid C8-methyltransferase (rxn40248): S-Adenosyl-L-methionine + 8-Demethylnovobiocic acid <=> S-Adenosyl-homocysteine + H+ + Novobiocic acid. EC 2.1.1.284; KEGG R10454; MetaCyc RXN-14543; Rhea 36651, 36652, 36653, 36654
R06771 (rxn04587): S-Adenosyl-L-methionine + Desmethyldescarbamoylnovobiocin <=> S-Adenosyl-homocysteine + H+ + Descarbamoylnovobiocin. EC 2.1.1.285; KEGG R06771; MetaCyc RXN-14545; Rhea 36655, 36656, 36657, 36658; also called S-adenosyl-L-methionine:demethyldecarbamoylnovobiocin 4''-O-methyltransferase
S-adenosyl-L-methionine:tRNA adenine N1-methyltransferase (rxn14343): S-Adenosyl-L-methionine + tRNA adenine <=> S-Adenosyl-homocysteine + H+ + tRNA containing N1-methyladenine. EC 2.1.1.286, 2.1.1.287; KEGG R00596, R10497; also called S-adenosyl-L-methionine:25S rRNA (adenine2142-N1)-methyltransferase; S-adenosyl-L-methionine:25S rRNA (adenine645-N1)-methyltransferase; S-adenosyl-L-methionine:tRNA (adenine-N1-)-methyltransferase; not balanced as written (MI:C:-10/H:-14/O:-9/P:-1|CI:3)
unnamed reaction (rxn43822): S-Adenosyl-L-methionine + 16S-rRNA-adenine1408 <=> S-Adenosyl-homocysteine + tRNA containing N1-methyladenine. EC 2.1.1.286, 2.1.1.287; MetaCyc RXN-14549, RXN-14550
S-adenosyl-L-methionine:cobalt-precorrin-7 C5-methyltransferase (rxn39860): S-Adenosyl-L-methionine + Cobalt-precorrin 7 <=> S-Adenosyl-homocysteine + Cobalt-precorrin 8. EC 2.1.1.289; KEGG R07775
unnamed reaction (rxn46637): S-Adenosyl-L-methionine + Cobalt-precorrin 7 <=> S-Adenosyl-homocysteine + H+ + cobalt-precorrin-8x. EC 2.1.1.289; MetaCyc RXN-8767; Rhea 34591, 34592, 34593, 34594
S-adenosyl-L-methionine:tRNA(Phe) {7-[(3S)-3-amino-3-carboxypropyl]wyosine37-O}-methyltransferase (rxn40342): S-Adenosyl-L-methionine + 7-[(3S)-(3-Amino-3-carboxypropyl)]wyosine in tRNA(Phe) <=> S-Adenosyl-homocysteine + 7-[(3S)-3-Amino-3-(methoxycarbonyl)propyl]wyosine in tRNA(Phe). EC 2.1.1.290; KEGG R10586
unnamed reaction (rxn43348): S-Adenosyl-L-methionine + yW-72 <=> S-Adenosyl-homocysteine + yW-58. EC 2.1.1.290; MetaCyc RXN-14528
S-adenosyl-L-methionine:carminomycin 4-O-methyltransferase (rxn39758): S-Adenosyl-L-methionine + Carminomycin <=> S-Adenosyl-homocysteine + H+ + Daunomycin. EC 2.1.1.292; KEGG R06693; MetaCyc RXN-14828; Rhea 38311, 38312, 38313, 38314
unnamed reaction (rxn41391): S-Adenosyl-L-methionine + 10-carboxy-3-deoxycarminomycin <=> S-Adenosyl-homocysteine + H+ + 10-carboxy-13-deoxydaunorubicin. EC 2.1.1.292; MetaCyc RXN-14832
S-adenosyl-L-methionine:6-hydroxytryprostatin B O-methyltransferase (rxn40344): S-Adenosyl-L-methionine + 6-Hydroxytryprostatin B <=> S-Adenosyl-homocysteine + H+ + Tryprostatin A. EC 2.1.1.293; KEGG R10588; MetaCyc RXN-14927; Rhea 37903, 37904, 37905, 37906
S-adenosyl-L-methionine:3-O-phospho-alpha-D-Man-(1->2)-alpha-D-Man-(1->2)-alpha-D-Man-(1->3)-alpha-D-Man-(1->3)-[alpha-D-Man-(1->2)-alpha-D-Man-(1->2)-alpha-D-Man-(1->3)-alpha-D-Man-(1->3)]n-alpha-D-Man-(1->3)-alpha-D-Man-(1->3)-alpha-D-GlcNAc-alpha-diphospho-ditrans,octacis-undecaprenol 3-phospho-methyltransferase (rxn40404): S-Adenosyl-L-methionine + 3-O-Phospho-alpha-D-Man-(1->2)-alpha-D-Man-(1->2)-alpha-D-Man-(1->3)-alpha-D-Man-(1->3)-[alpha-D-Man-(1->2)-alpha-D-Man-(1->2)-alpha-D-Man-(1->3)-alpha-D-Man-(1->3)]n-alpha-D-Man-(1->3)-alpha-D-Man-(1->3)-alpha-D-GlcNAc-diphospho-ditrans,octacis-undecaprenol <=> S-Adenosyl-homocysteine + 3-O-Methylphospho-alpha-D-Man-(1->2)-alpha-D-Man-(1->2)-alpha-D-Man-(1->3)-alpha-D-Man-(1->3)-[alpha-D-Man-(1->2)-alpha-D-Man-(1->2)-alpha-D-Man-(1->3)-alpha-D-Man-(1->3)]n-alpha-D-Man-(1->3)-alpha-D-Man-(1->3)-alpha-D-GlcNAc-diphospho-ditrans,octacis-undecaprenol. EC 2.1.1.294; KEGG R10658
unnamed reaction (rxn44947): S-Adenosyl-L-methionine + 3-O-phospho-alpha-D-Man-(1->2)-alpha-D-Man-(1->2)-alpha-D-Man-(1->3)-alpha-D-Man-(1->3)-[alpha-D-Man-(1->2)-alpha-D-Man-(1->2)-alpha-D-Man-(1->3)-alpha-D-Man-(1->3)]n-alpha-D-Man-(1->3)-alpha-D-Man-(1->3)-alpha-D-GlcNAc-diphospho-ditrans,octacis-undecaprenol <=> S-Adenosyl-homocysteine + 3-O-methylphospho-alpha-D-Man-(1->2)-alpha-D-Man-(1->2)-alpha-D-Man-(1->3)-alpha-D-Man-(1->3)-[alpha-D-Man-(1->2)-alpha-D-Man-(1->2)-alpha-D-Man-(1->3)-alpha-D-Man-(1->3)]n-alpha-D-Man-(1->3)-alpha-D-Man-(1->3)-alpha-D-GlcNAc-diphospho-ditrans,octacis-undecaprenol. EC 2.1.1.294; MetaCyc RXN-14705
S-adenosyl-L-methionine:6-geranylgeranyl-2-methylbenzene-1,4-diol C3-methyltransferase (rxn40447): S-Adenosyl-L-methionine + 2-methyl-6-geranylgeranyl-1,4-benzoquinol <=> S-Adenosyl-homocysteine + H+ + 6-Geranylgeranyl-2,3-dimethylbenzene-1,4-diol. EC 2.1.1.295; KEGG R10710; MetaCyc RXN-14917; Rhea 38007, 38008, 38009, 38010
unnamed reaction (rxn41709): S-Adenosyl-L-methionine + m7G5-pppRm-R-mRNAs <=> S-Adenosyl-homocysteine + H+ + m7G5-pppRm-Rm-mRNAs. EC 2.1.1.296; MetaCyc RXN-14928
RXN0-1241.c (rxn25984): S-Adenosyl-L-methionine + Protein-L-glutamine <=> S-Adenosyl-homocysteine + H+ + Protein-N5-methyl-L-glutamine. EC 2.1.1.297, 2.1.1.298; MetaCyc RXN-14992, RXN0-1241
unnamed reaction (rxn42376): S-Adenosyl-L-methionine + N-terminal-XPK <=> S-Adenosyl-homocysteine + H+. EC 2.1.1.299; MetaCyc RXN-15120; not balanced as written (MI:C:-15/H:-28/N:-4/O:-3/R:-2|CI:-2)
S-adenosyl-L-methionine:(+/-)-pavine N-methyltransferase (rxn40422): S-Adenosyl-L-methionine + (+/-)-Pavine <=> S-Adenosyl-homocysteine + H+ + N-Methylpavine. EC 2.1.1.300; KEGG R10680; MetaCyc RXN-15244; Rhea 39979, 39980, 39981, 39982
unnamed reaction (rxn45016): 2 S-Adenosyl-L-methionine + Cypemycin-N-terminal-L-alanine <=> 2 S-Adenosyl-homocysteine + 2 H+ + Cypemycin-N-terminal-dimethylalanine. EC 2.1.1.301; MetaCyc RXN-15243
unnamed reaction (rxn44794): S-Adenosyl-L-methionine + 3-Hydroxy-5-methyl-1-naphthoate <=> S-Adenosyl-homocysteine + H+ + 3-methoxy-5-methyl-1-naphthoate. EC 2.1.1.302; MetaCyc RXN-15304; Rhea 18577, 18578, 18579, 18580
unnamed reaction (rxn44651): S-Adenosyl-L-methionine + 2,7-dihydroxy-5-methyl-1-naphthoate <=> S-Adenosyl-homocysteine + H+ + 2-hydroxy-7-methoxy-5-methyl-1-naphthoate. EC 2.1.1.303; MetaCyc RXN-15306; Rhea 41536, 41537, 41538, 41539
unnamed reaction (rxn44402): S-Adenosyl-L-methionine + L-Tyrosine => S-Adenosyl-homocysteine + H+ + 3-Methyl-L-tyrosine. EC 2.1.1.304; MetaCyc RXN-15305; Rhea 41428, 41429, 41430, 41431
unnamed reaction (rxn43223): S-Adenosyl-L-methionine + 8-demethyl-8-alpha-L-rhamnosyl-tetracenomycin C <=> S-Adenosyl-homocysteine + H+ + 8-demethyl-8-(2-O-methyl-alpha-L-rhamnosyl)-tetracenomycin C. EC 2.1.1.305; MetaCyc RXN-15405; Rhea 41540, 41541, 41542, 41543
unnamed reaction (rxn48063): S-Adenosyl-L-methionine + 8-demethyl-8-(2-O-methyl-alpha-L-rhamnosyl)-tetracenomycin C <=> S-Adenosyl-homocysteine + H+ + 8-demethyl-8-(2,3-O-dimethyl-alpha-L-rhamnosyl)-tetracenomycin C. EC 2.1.1.306; MetaCyc RXN-15404; Rhea 41544, 41545, 41546, 41547
unnamed reaction (rxn41852): S-Adenosyl-L-methionine + 8-demethyl-8-(2,3-O-dimethyl-alpha-L-rhamnosyl)-tetracenomycin C <=> S-Adenosyl-homocysteine + H+ + 12-demethyl-elloramycin. EC 2.1.1.307; MetaCyc RXN-15403; Rhea 41548, 41549, 41550, 41551
unnamed reaction (rxn44579): 2 S-Adenosyl-L-methionine + Donor-H2 + 2-hydroxyethylphosphonate-CMP <=> S-Adenosyl-homocysteine + L-Methionine + 2 H+ + 5'-Deoxyadenosine + Acceptor + 2-hydroxyprophylphosphonate-CMP. EC 2.1.1.308; MetaCyc RXN-9010; not balanced as written (CPDFORMERROR)
unnamed reaction (rxn47575): S-Adenosyl-L-methionine + 16S-rRNA-guanine-1207 <=> S-Adenosyl-homocysteine. EC 2.1.1.309; MetaCyc RXN-15842; not balanced as written (MI:C:-11/H:-14/N:-5/O:-11/P:-2/R:-2|CI:1)
unnamed reaction (rxn43983): S-Adenosyl-L-methionine + 16S-rRNA-cytidine1402 <=> S-Adenosyl-homocysteine + H+ + tRNA containing 5-methylcytosine. EC 2.1.1.310, 2.1.1.311; MetaCyc RXN-15843, RXN-15844
unnamed reaction (rxn46358): 4 S-Adenosyl-L-methionine + 2-(3-Carboxy-3-aminopropyl)-L-histidine <=> 4 S-Adenosyl-homocysteine + 2 H+ + Diphthine-methyl-ester-EF2. EC 2.1.1.314; MetaCyc RXN-15775; not balanced as written (MI:+:1/H:-1|CI:-1)
S-adenosyl-L-methionine:27-O-demethylrifamycin-SV 27-O-methyltransferase (rxn39785): S-Adenosyl-L-methionine + 27-O-Demethyl-rifamycin SV <=> S-Adenosyl-homocysteine + H+ + Rifamycin. EC 2.1.1.315; KEGG R06998; MetaCyc RXN-9611; Rhea 44740, 44741, 44742, 44743
unnamed reaction (rxn43985): S-Adenosyl-homocysteine + mitomycin A => S-Adenosyl-L-methionine + H+ + 6-demethylmitomycin A. EC 2.1.1.316; MetaCyc RXN-16271
unnamed reaction (rxn43767): S-Adenosyl-L-methionine + Sphinga-4E-8E-dienine-Ceramides <=> S-Adenosyl-homocysteine + H+ + 9-Methyl-sphing-4-8-dienine-ceramides. EC 2.1.1.317; MetaCyc RXN-16336; Rhea 46804, 46805, 46806, 46807
unnamed reaction (rxn42488): S-Adenosyl-L-methionine + L-Cysteine-Desulfurases <=> S-Adenosyl-homocysteine + H+ + Protein-S-methyl-L-cysteine. EC 2.1.1.318; MetaCyc RXN-16429
unnamed reaction (rxn47460): 2 S-Adenosyl-L-methionine + Protein-L-Arginines <=> 2 S-Adenosyl-homocysteine + 2 H+ + Protein-N-omega-dimethyl-arginine. EC 2.1.1.319; MetaCyc RXN-17121
unnamed reaction (rxn45142): 2 S-Adenosyl-L-methionine + Protein-L-Arginines <=> 2 S-Adenosyl-homocysteine + 2 H+ + Protein-N-Nprime-omega-dimethyl-arginine. EC 2.1.1.320; MetaCyc RXN-17120
unnamed reaction (rxn41364): S-Adenosyl-L-methionine + Protein-L-Arginines <=> S-Adenosyl-homocysteine + H+ + Protein-N5-methyl-arginine. EC 2.1.1.322; MetaCyc RXN-16890
pluviatolide methyltransferase (rxn47609): S-Adenosyl-L-methionine + ((3R,4R)-4-(2H-1,3-benzodioxol-5-ylmethyl)-3-[(4-hydroxy-3-methoxyphenyl)methyl]oxolan-2-one <=> S-Adenosyl-homocysteine + H+ + (-)-5'-desmethoxy-yatein. EC 2.1.1.323; MetaCyc RXN-16361; Rhea 49036, 49037, 49038, 49039
unnamed reaction (rxn43220): 2 S-Adenosyl-L-methionine + N-Adpt + Donor-H2 <=> S-Adenosyl-homocysteine + L-Methionine + 2 H+ + 5'-Deoxyadenosine + N-Acetylphinothricin + Acceptor. EC 2.1.1.326; MetaCyc RXN-17199; not balanced as written (CPDFORMERROR)
unnamed reaction (rxn46422): S-Adenosyl-L-methionine + N-demethylindolmycin <=> S-Adenosyl-homocysteine + H+ + PA155A. EC 2.1.1.328; MetaCyc RXN-17534
RXN-7569.c (rxn24312): S-Adenosyl-L-methionine + 3-phytyl-1,4-naphtoquinol <=> S-Adenosyl-homocysteine + H+ + Phytonadiol. EC 2.1.1.329; MetaCyc RXN-7569; Rhea 40551, 40552, 40553, 40554; also called demethylphylloquinol methyltransferase
RXN-7569.d (rxn28342): S-Adenosyl-L-methionine + 3-phytyl-1,4-naphtoquinol <=> S-Adenosyl-homocysteine + H+ + Phytonadiol. EC 2.1.1.329; MetaCyc RXN-7569; Rhea 40551, 40552, 40553, 40554; also called demethylphylloquinol methyltransferase; obsolete duplicate of rxn24312
unnamed reaction (rxn42203): S-Adenosyl-L-methionine + (-)-5'-demethylyatein <=> S-Adenosyl-homocysteine + H+ + Dihydroanhydropodorhizol. EC 2.1.1.330; MetaCyc RXN-17348; Rhea 49040, 49041, 49042, 49043
unnamed reaction (rxn43512): S-Adenosyl-L-methionine + 3V[E,M]-bacteriochlorophyllide d <=> S-Adenosyl-homocysteine + H+ + 3V[E,E]-bacteriochlorophyllide d. EC 2.1.1.331; MetaCyc RXN-17430
unnamed reaction (rxn40635): S-Adenosyl-L-methionine + 3V[E,E]-bacteriochlorophyllide d <=> S-Adenosyl-homocysteine + H+ + 12-ethyl-8-propyl-3-vinylbacteriochlorophyllide d. EC 2.1.1.332; MetaCyc RXN-17431
unnamed reaction (rxn40615): S-Adenosyl-L-methionine + 12-ethyl-8-isobutylbacteriochlorophyllide d <=> S-Adenosyl-homocysteine + H+ + 12-ethyl-8-isobutylbacteriochlorophyllide c. EC 2.1.1.333; MetaCyc RXN-17445
unnamed reaction (rxn44002): S-Adenosyl-L-methionine + MTTL <=> S-Adenosyl-homocysteine + H+ + Methyl sulfide. EC 2.1.1.334; MetaCyc RXN-17813; Rhea 50428, 50429, 50430, 50431
unnamed reaction (rxn41754): S-Adenosyl-L-methionine + 4-Dedimethyl-6-dehydro-anhydrotetracycline <=> S-Adenosyl-homocysteine + H+ + (4S,4aS,12aS)-3,10,11,12a-tetrahydroxy-6-methyl-4-(methylamino)-1,12-dioxo-4a,5-dihydro-4H-tetracene-2-carboxamide. EC 2.1.1.335; MetaCyc RXN-17977; Rhea 50764, 50765, 50766, 50767
unnamed reaction (rxn43486): S-Adenosyl-L-methionine + Norbelladine <=> S-Adenosyl-homocysteine + H+ + 4'-O-Methylnorbelladine. EC 2.1.1.336; MetaCyc RXN-18122; Rhea 51268, 51269, 51270, 51271
unnamed reaction (rxn42157): S-Adenosyl-L-methionine + Xanthohumol <=> S-Adenosyl-homocysteine + H+ + (2E)-1-[2-hydroxy-4,6-dimethoxy-3-(3-methylbut-2-en-1-yl)phenyl]-3-(4-hydroxyphenyl)prop-2-en-1-one. EC 2.1.1.339; MetaCyc RXN-18475; Rhea 51704, 51705, 51706, 51707
unnamed reaction (rxn46537): 2 S-Adenosyl-L-methionine + 3-aminomethylindole <=> 2 S-Adenosyl-homocysteine + 2 H+ + Gramine. EC 2.1.1.340; MetaCyc RXN-18224; Rhea 52264, 52265, 52266, 52267
tetrahydrofolate-dependent 3- O-methylgallate O-demethylase (rxn40901): 3-O-Methylgallate + THF-GLU-N <=> Gallate. EC 2.1.1.341; MetaCyc RXN-10892; not balanced as written (MI:C:-20/H:-23/N:-7/O:-5/R:-1|CI:1)
unnamed reaction (rxn41383): 2 S-Adenosyl-L-methionine + Heme + 5 H+ + 2 Reduced-flavodoxins <=> S-Adenosyl-homocysteine + L-Methionine + 5'-Deoxyadenosine + Fe+2 + 2 Oxidized-flavodoxins + (4Z,10Z,14E)-8,12-bis(2-carboxyethyl)-3,7,13,18-tetramethyl-1,2,17-trivinyl-23,24-dihydrobilin. EC 2.1.1.342; MetaCyc RXN-18337; not balanced as written (CI:-4)
unnamed reaction (rxn43020): 2 S-Adenosyl-L-methionine + 8-amino-8-demethylriboflavin <=> 2 S-Adenosyl-homocysteine + 2 H+ + 8-demethyl-8-(dimethylamino)riboflavin. EC 2.1.1.343; MetaCyc RXN-18564; Rhea 51944, 51945, 51946, 51947
unnamed reaction (rxn42330): 3 S-Adenosyl-L-methionine + ORNITHINE-LIPIDS <=> 3 S-Adenosyl-homocysteine + 3 H+ + NNN-Trimethyl-Ornithine-Lipid. EC 2.1.1.344; MetaCyc RXN-18679
unnamed reaction (rxn43621): 2 S-Adenosyl-L-methionine + 4-hydoxytryptamine 4-phosphate <=> 2 S-Adenosyl-homocysteine + 2 H+ + Psilocybin. EC 2.1.1.345; MetaCyc RXN-19093; Rhea 55568, 55569, 55570, 55571
unnamed reaction (rxn48269): S-Adenosyl-L-methionine + CPD-20431 <=> S-Adenosyl-homocysteine + H+ + (+)-O-methylkolavelool. EC 2.1.1.347; MetaCyc RXN-18974; Rhea 55968, 55969, 55970, 55971
unnamed reaction (rxn40951): S-Adenosyl-L-methionine + 1,6-didemethyltoxoflavin <=> S-Adenosyl-homocysteine + H+ + 1-demethyltoxoflavin. EC 2.1.1.349; MetaCyc RXN-19530; Rhea 56848, 56849, 56850, 56851